MNXR110261: S-adenosyl-L-methionine:L-olivosyl-oleandolide B 3-O-methyltransferase

Reaction: S-adenosyl-L-homocysteine (MNXM1102167) + H(+) (MNXM1) + L-oleandrosyl-oleandolide (MNXM3636) = S-adenosyl-L-methionine (MNXM1363767) + L-olivosyl-oleandolide (MNXM3637)
Mass and charge balanced.
EC numbers: 2.1.1.239 (L-olivosyl-oleandolide 3-O-methyltransferase)

The same reaction in each source database:
- KEGG R06456 (S-adenosyl-L-methionine:L-olivosyl-oleandolide B 3-O-methyltransferase): L-Olivosyl-oleandolide + S-Adenosyl-L-methionine <=> L-Oleandrosyl-oleandolide + S-Adenosyl-L-homocysteine
- MetaCyc RXN-12802: S-adenosyl-L-methionine + L-olivosyl-oleandolide => S-adenosyl-L-homocysteine + L-oleandrosyl-oleandolide + H+
- Rhea 31623: L-olivosyl-oleandolide + S-adenosyl-L-methionine = L-oleandrosyl-oleandolide + S-adenosyl-L-homocysteine + H(+)
- ModelSEED rxn04317 (S-adenosyl-L-methionine:L-olivosyl-oleandolide B 3-O-methyltransferase; L-olivosyl-oleandolide 3-O-methyltransferase; OleY; R06456): S-Adenosyl-L-methionine + L-Olivosyl-oleandolide = S-Adenosyl-homocysteine + H+ + L-Oleandrosyl-oleandolide
